Epilepsy, Opercular
Organism: Homo sapiens
Source: DisGeNet, disease

Members (4):
- CHRNA4, CHRNB2, KCNT1, SLC4A10